Organism: Phytoplasma mali (strain AT)

Member: Glycerol-3-phosphate dehydrogenase [NAD(P)+], gene gpsA (ATP_00120), UniProt B3R0E3, EC 1.1.1.94
  dihydroxyacetone phosphate + NADH + H(+) => sn-glycerol 3-phosphate + NAD(+) [RHEA:11092]
  dihydroxyacetone phosphate + NADPH + H(+) => sn-glycerol 3-phosphate + NADP(+) [RHEA:11096]
  Location: Cytoplasm
  Evidence for the pathway: by sequence model

Pathway: glycerophospholipid metabolism (membrane lipid metabolism) in Phytoplasma mali (strain AT).
